Reaction: (4-hydroxyphenyl)acetaldehyde [side 1] = (4-hydroxyphenyl)acetaldehyde [side 2]
Mass and charge balanced. Transport between compartments.

The same reaction in each source database:
- BiGG: 4-Hydroxyphenylacetaldehyde [periplasm] = 4-Hydroxyphenylacetaldehyde [extracellular]
- BiGG: 4-Hydroxyphenylacetaldehyde [cytosol] = 4-Hydroxyphenylacetaldehyde [periplasm]
- BiGG: 4-Hydroxyphenylacetaldehyde [model boundary] = 4-Hydroxyphenylacetaldehyde [extracellular]
- ModelSEED: 4-Hydroxyphenylacetaldehyde [inside] = 4-Hydroxyphenylacetaldehyde [outside]
- ModelSEED: 4-Hydroxyphenylacetaldehyde [outside] = 4-Hydroxyphenylacetaldehyde [inside]
- VMH: (4-hydroxyphenyl)acetaldehyde [extracellular] => (4-hydroxyphenyl)acetaldehyde [periplasm]

Names: 4-hydroxyphenylacetaldehyde transport via diffusion (extracellular to periplasm); 4 hydroxyphenylacetaldehyde transport; 4-Hydroxyphenylacetaldehyde exchange; 4-Hydroxyphenylacetaldehyde transport; 4-hydroxyphenylacetaldehyde transport via diffusion; 4HOXPACDtex; 4-Hydroxyphenylacetaldehyde transport (periplasm); 4HOXPACDtpp; TR_met890_c_x

Source identifiers: BiGG 4HOXPACDtex, BiGG 4HOXPACDtpp, BiGG EX_4hoxpacd_e, ModelSEED rxn08006, ModelSEED rxn30232, ModelSEED rxn32826, VMH 4HOXPACDtex
MetaNetX MNXR95017
